SynGO synapse annotation of Rps6kc1
GO-CAM causal activity model. Organism: Mus musculus.
Rationale: The protein co-purifies with post-synaptic densities in a purification scheme starting from juvenile mouse hippocampus, and is identified by mass spectrometry. 13/11/2017 Pim - The protein is listed in Sup.Table S12 tab "High-confidence PSD".. Experimental description: "juvenile mouse hippocampus"

Annotated activities:
1. activity of Rps6kc1 [PMID 25211037]
   occurs in: postsynaptic density (part of hippocampal formation) [PMID 25211037]

Gene products: Rps6kc1